hsd17b3 (ZFIN:ZDB-GENE-040426-1339)
GO-CAM causal activity model. Organism: Danio rerio.

Annotated activities:
- hsd17b3 acts causally upstream of or within androgen biosynthetic process [PMID 16216911]
- hsd17b3 has testosterone dehydrogenase (NADP+) activity [PMID 16216911]
Other statements:
- hsd17b3 (located in endoplasmic reticulum) [PMID 16216911]